Amitrole
Drosophila melanogaster, Comparative Toxicogenomics Database, MeSH D000640

Interactions in context:
- [Amitrole co-treated with Ditiocarb] promotes the reaction [Dichlorvos results in increased activity of CASP3 protein] (PMID 17640809)
- [Amitrole co-treated with Ditiocarb] promotes the reaction [Dichlorvos results in increased activity of CASP9 protein] (PMID 17640809)
- [Amitrole co-treated with Ditiocarb] inhibits the reaction [Dichlorvos results in increased activity of CAT protein] (PMID 17640809)
- [Amitrole co-treated with Ditiocarb] promotes the reaction [Dichlorvos results in increased expression of GSR protein] (PMID 17640809)
- [Amitrole co-treated with Ditiocarb] inhibits the reaction [Dichlorvos results in increased activity of SOD1 protein] (PMID 17640809)
